Inhibition, Iodotyrosine deiodinase (IYD) leads to Decrease of Thyroidal iodide
Key event relationship 1197, AOP-Wiki
Upstream event: Inhibition, Iodotyrosine deiodinase (IYD)
Downstream event: Decrease of Thyroidal iodide

Taxa (evidence): African clawed frog

Part of:
- Iodotyrosine deiodinase (IYD) inhibition leading to altered amphibian metamorphosis (AOP 188)